Nfatc2: innate immunity interactions
Curated in InnateDB. Organism: Mus musculus.

Nfatc2 physically associates with Cr2 intron (physical association; Cr2 DNA). chromatin immunoprecipitation assay, B cell, spleen, PMID 17513763
Nfatc2 physically associates with Gata1 (physical association). anti tag coimmunoprecipitation, epithelial cell, embryonic kidney cell line, PMID 15229217
Nfatc2 physically associates with Il13 promoter (physical association; Il13 DNA). chromatin immunoprecipitation assay, T-helper 2 cell, spleen, PMID 15229217
Nfatc2 physically associates with Il2 intron (physical association; Il2 DNA). chromatin immunoprecipitation assay, B cell, spleen, PMID 17513763
Nfatc2 physically associates with Irf4 (physical association). coimmunoprecipitation, T-helper 1 cell, PMID 11956291
Nfatc2 physically associates with Irf4 (physical association). coimmunoprecipitation, T-helper 2 cell, PMID 11956291
Nfatc2 physically associates with Irf4 (physical association). coimmunoprecipitation, mature B cell, B-lymphoma cell line, PMID 11956291
Sp1 physically associates with Nfatc2 (physical association). unspecified method, epithelial cell, embryonic kidney cell line, PMID 11493684